A pathway in Caenorhabditis elegans.


Also drawn, without a connecting line: (grl-8, grd-13, grl-5, grd-14, grl-4, grd-12, wrt-10, grd-5, grl-10); (grd-13, wrt-10, grd-10, grd-7, grd-5, grl-4, grl-7, grd-14, grd-16); grl-10; grl-15; grl-17; grl-29; hog-1

Members (19): grl-8, grd-13, wrt-10, grl-4, grd-10, hog-1, grd-7, grd-5, grd-14, grl-29, wrt-9, grl-15, grl-5, grl-10, grl-7, grd-12, grl-21, grd-16, grl-17

This is the pathway: Hedgehog-related genes
Organism: Caenorhabditis elegans. WikiPathways WP1497.
Classified as: regulatory pathway

List of hedgehog-related genes and their activation in several life stages from embryonic to adult.

References:
- Kume M et al. (2019) Hedgehog-related genes regulate reactivation of quiescent neural progenitors in Caenorhabditis elegans. Biochem Biophys Res Commun. PMID 31615656